MNXR191481: reaction in the MetaNetX namespace

Reaction: (Z)-1-(glutathion-S-yl)-N-hydroxy-omega-(methylsulfanyl)pentan-1-imine (MNXM10338) + H2O (WATER) = 1-(methylsulfanyl)-5-aci-nitropentane (MNXM1104995) + glutathione (MNXM490899)
Mass and charge balanced.

The same reaction in each source database:
- MetaCyc RXN-11423: 1-(methylsulfanyl)-5-aci-nitropentane + glutathione => (Z)-1-(glutathion-S-yl)-N-hydroxy-omega-(methylsulfanyl)pentan-1-imine + H2O
